# Translation initiation factor IF-2 (infB, UniProt P0A705)

Organism: Escherichia coli K-12

## Function
One of the essential components for the initiation of protein synthesis. May protect N-formylmethionyl-tRNA(fMet) from spontaneous hydrolysis. Promotes N-formylmethionyl-tRNA(fMet) binding to the 30S pre-initiation complex (PIC) (PubMed:1764105, PubMed:20224578). Also involved in the hydrolysis of GTP during the formation of the 70S ribosomal complex. Upon addition of the 50S ribosomal subunit, IF-1, IF-2 and IF-3 are released leaving the mature 70S translation initiation complex.

## Reactions it takes part in
Translation initiation factor IF-2 => Translation initiation factor IF-2